DAXX: innate immunity interactions
Curated in InnateDB. Organism: Homo sapiens.

- BIRC3 physically interacts with DAXX (physical interaction; BIRC3 dna). chromatin immunoprecipitation assays, epithelial cell, connective tissue, PMID 16982744
- DAXX interacts with SPOP (physical association). affinity chromatography technology, PMID 15240113; coimmunoprecipitation, epithelial cell, embryonic kidney cell line, PMID 21988832; affinity chromatography technology, PMID 16524876; affinity chromatography technology, PMID 21988832
- DAXX physically interacts with Mx1 (physical interaction). two hybrid, PMID 11716541
- PIN1 physically interacts with DAXX (physical interaction). anti tag coimmunoprecipitation, kidney cell line, PMID 17938171; gst pull down, kidney cell line, PMID 17938171
- RELB physically interacts with DAXX (physical interaction). anti tag coimmunoprecipitation, epithelial cell, breast adenocarcinoma cell line, PMID 16982744